2,2',4,4',5-brominated diphenyl ether
Danio rerio, Comparative Toxicogenomics Database, MeSH C477694

2,2',4,4',5-brominated diphenyl ether affects the expression of mRNA:
- dio2, thraa, thrb, ttr, ugt1ab (PMID 30978398)

2,2',4,4',5-brominated diphenyl ether results in decreased expression of mRNA:
- dio1, dio2, sult1st2, sult1st3 (PMID 25544063)

2,2',4,4',5-brominated diphenyl ether results in increased expression of mRNA:
- cyp1a (PMID 27343407)
- dio1 (PMID 30978398)
- ugt1ab (PMID 25544063)

Interactions in context:
- 2,2',4,4',5-brominated diphenyl ether inhibits the reaction [Benzo(a)pyrene results in increased activity of CYP1A protein] (PMID 27343407)

Effects on cell and tissue processes:
- 2,2',4,4',5-brominated diphenyl ether results in decreased cell population proliferation, in Liver, Cell Line (PMID 25544063)
- 2,2',4,4',5-brominated diphenyl ether affects regulation of thyroid hormone generation, in Thyroid Gland (PMID 30978398)
- [2,2',4,4',5-brominated diphenyl ether affects regulation of thyroid hormone generation] which affects the abundance of Thyroxine, in Blood (PMID 30978398)
- [2,2',4,4',5-brominated diphenyl ether affects regulation of thyroid hormone generation] which results in increased abundance of Triiodothyronine, in Blood (PMID 30978398)
